Reaction: 4-nitrotoluene + NADH + O2 = nitrite + NAD(+) + 4-methylcatechol
Mass and charge balanced.
Compounds:
- 4-nitrotoluene (MNXM10227; chebi:35227), C7H7NO2, charge 0, SMILES CC1=CC=C([N+](=O)[O-])C=C1
- NADH (MNXM10; chebi:57945), C21H27N7O14P2, charge -2, SMILES NC(=O)C1=CN([C@@H]2O[C@H](COP(=O)([O-])OP(=O)([O-])OC[C@H]3O[C@@H](N4C=NC5=C4N=CN=C5N)[C@H](O)[C@@H]3O)[C@@H](O)[C@H]2O)C=CC1
- O2 (MNXM735438; chebi:15379), O2, charge 0, SMILES O=O
- nitrite (MNXM107; chebi:16301), NO2, charge -1, SMILES O=N[O-]
- NAD(+) (MNXM8; chebi:57540), C21H26N7O14P2, charge -1, SMILES NC(=O)C1=CC=C[N+]([C@@H]2O[C@H](COP(=O)([O-])OP(=O)([O-])OC[C@H]3O[C@@H](N4C=NC5=C4N=CN=C5N)[C@H](O)[C@@H]3O)[C@@H](O)[C@H]2O)=C1
- 4-methylcatechol (MNXM961; chebi:17254), C7H8O2, charge 0, SMILES CC1=CC(O)=C(O)C=C1

The same reaction in each source database:
- MetaCyc: 4-nitrotoluene + dioxygen + NADH => 4-methylcatechol + nitrite + NAD+
- Rhea: 4-nitrotoluene + NADH + O2 = 4-methylcatechol + nitrite + NAD(+)
- ModelSEED: NADH + O2 + H+ + 4-Nitrotoluene = NAD + Nitrite + 4-Methylcatechol

Names: nitroarene dioxygenase
EC numbers: 1.14.12.23 (nitroarene dioxygenase)
Source identifiers: MetaCyc RXN-16798, Rhea 57796, ModelSEED rxn44519
MetaNetX MNXR120386
